LPS lipid A biosynthesis in Halorhodospira halophila (strain DSM 244 / SL1) (Ectothiorhodospira halophila (strain DSM 244 / SL1))

Class: Bacterial outer membrane biogenesis

Member: Bifunctional protein GlmU, gene glmU (Hhal_2428), UniProt A1WZS9, EC 2.7.7.23, 2.3.1.157
  alpha-D-glucosamine 1-phosphate + acetyl-CoA = N-acetyl-alpha-D-glucosamine 1-phosphate + CoA + H(+) [RHEA:13725]
  N-acetyl-alpha-D-glucosamine 1-phosphate + UTP + H(+) = UDP-N-acetyl-alpha-D-glucosamine + diphosphate [RHEA:13509]
  Cofactors: Mg(2+)
  Location: Cytoplasm
  Function: Catalyzes the last two sequential reactions in the de novo biosynthetic pathway for UDP-N-acetylglucosamine (UDP-GlcNAc). The C-terminal domain catalyzes the transfer of acetyl group from acetyl coenzyme A to glucosamine-1-phosphate (GlcN-1-P) to produce N-acetylglucosamine-1-phosphate (GlcNAc-1-P), which is converted into UDP-GlcNAc by the transfer of uridine 5-monophosphate (from uridine 5-triphosphate), a reaction catalyzed by the N-terminal domain.
  Evidence for the pathway: by sequence model
Member: UDP-3-O-acylglucosamine N-acyltransferase, gene lpxD (Hhal_0088), UniProt A1WT71, EC 2.3.1.191
  a UDP-3-O-[(3R)-3-hydroxyacyl]-alpha-D-glucosamine + a (3R)-hydroxyacyl-[ACP] = a UDP-2-N,3-O-bis[(3R)-3-hydroxyacyl]-alpha-D-glucosamine + holo-[ACP] + H(+) [RHEA:53836]
  Function: Catalyzes the N-acylation of UDP-3-O-acylglucosamine using 3-hydroxyacyl-ACP as the acyl donor. Is involved in the biosynthesis of lipid A, a phosphorylated glycolipid that anchors the lipopolysaccharide to the outer membrane of the cell.
  Evidence for the pathway: by sequence model
